Type: synthetic organic

Targets:
LPA2 receptor [Lpar2] (agonist; pEC50 7.6; mouse; PMID 30063964)
LPA2 receptor [LPAR2] (agonist; pEC50 11.3; human; PMID 30063964)

Ligand: Radioprotectin-1